MAP4K5: innate immunity interactions
Curated in InnateDB. Organism: Homo sapiens.

MAP4K5 interacts with ELAVL1 (physical association; MAP4K5 rna). anti bait coimmunoprecipitation, epithelial cell, cervical cancer cell line, PMID 19322201